RHEA:69308: (Z)-phenyl-N-(sulfonatooxy)methanimidothioate = phenylacetonitrile + sulfur + sulfate

Participants:
- (Z)-phenyl-N-(sulfonatooxy)methanimidothioate: CHEBI:183061; formula C8H7NO4S2, charge -2; SMILES O=S(=O)([O-])O/N=C(\[S-])Cc1ccccc1
- phenylacetonitrile: CHEBI:25979; formula C8H7N, charge 0; SMILES N#CCc1ccccc1
- sulfur [sulfur atom]: CHEBI:26833; formula S, charge 0; SMILES [S]
- sulfate: CHEBI:16189; formula O4S, charge -2; SMILES O=S(=O)([O-])[O-]
Reaction SMILES (left to right): O=S(=O)([O-])O/N=C(\[S-])CC1=CC=CC=C1>>N#CCC1=CC=CC=C1.S.O=S(=O)([O-])[O-]
Status: approved, chemically balanced.
Cross-references: MetaCyc RXN-12025
Specific form of: a (Z)-N-(sulfonatooxy)alkanimidothioate = a nitrile + sulfur + sulfate (RHEA:59956)

Enzymes curated in Swiss-Prot (7 proteins, 3 organisms):
- Arabidopsis thaliana (Mouse-ear cress): NSP4, Thiohydroximate-O-sulfate sulfur/sulfate-lyase (nitrile-forming) NSP4 (O04316; experimental; PMID:18987211); NSP3, Thiohydroximate-O-sulfate sulfur/sulfate-lyase (nitrile-forming) NSP3 (O04318; experimental; PMID:19224919); NSP2, Thiohydroximate-O-sulfate sulfur/sulfate-lyase (nitrile-forming) NSP2 (O49326; experimental; PMID:19224919); NSP5, Thiohydroximate-O-sulfate sulfur/sulfate-lyase (nitrile-forming) NSP5 (Q93XW5; experimental; PMID:19224919); NSP1, Thiohydroximate-O-sulfate sulfur/sulfate-lyase (nitrile-forming) NSP1 (Q9SDM9; experimental; PMID:19224919)
- Lepidium sativum (Garden cress): TFP, Phenyl-N-(sulfonatooxy)methanimidothioate sulfolyase (A1XLE2; experimental; PMID:17139450)
- Thlaspi arvense (Field penny-cress): TFP, N-(sulfonatooxy)prop-2-enimidothioate sulfolyase (G1FNI6; experimental; PMID:21783213)

Literature: PMID:21783213, PMID:17139450, PMID:19224919
